MNXR178147: EVGA-RXN.c

Reaction: EVGA-MONOMER + PHOSPHO-EVGS = EVGS-MONOMER + PHOSPHO-EVGA
Not balanced or not checked.
Compounds:
- EVGA-MONOMER (MNXM511919; seedM:cpd29250)
- PHOSPHO-EVGS (MNXM680530; seedM:cpd29505)
- EVGS-MONOMER (MNXM511920; seedM:cpd29251)
- PHOSPHO-EVGA (MNXM680529; seedM:cpd29504)

The same reaction in each source database:
- ModelSEED rxn27850 (EVGA-RXN.c): EVGA-MONOMER + PHOSPHO-EVGS = EVGS-MONOMER + PHOSPHO-EVGA
